MNXR95179: ABO blood group (transferase A, alpha 1-3-N-acetylgalactosaminyltransferase; transferase B, alpha 1-3-galactosyltransferase)

Reaction: UDP-N-acetyl-alpha-D-galactosamine (MNXM1100890) + VI2Fuc-nLc6 (MNXM735740) = UDP (MNXM1102128) + (Gal)3 (GalNAc)1 (Glc)1 (GlcNAc)2 (LFuc)1 (Cer)1 (MNXM735643)
Not balanced or not checked.

The same reaction in each source database:
- BiGG ABO6g_cho (ABO blood group (transferase A, alpha 1-3-N-acetylgalactosaminyltransferase; transferase B, alpha 1-3-galactosyltransferase)): H+ + UDP C9H11N2O12P2 + (Gal)3 (GalNAc)1 (Glc)1 (GlcNAc)2 (LFuc)1 (Cer)1 = UDP-N-acetyl-D-galactosamine + VI2Fuc-nLc6
